Subcellular location of exported proteins

Organism: Plasmodium falciparum 3D7
Source: Malaria Parasite Metabolic Pathways (MPMP)

Roles in the map and the genes that fill them:
- CSA ligand: PF3D7_1001000 (chondroitin sulfate a ligand; plasmodium exported protein (hyp12))
- Evp1: PF3D7_0410000 (erythrocyte vesicle protein 1)
- EXP2: PF3D7_1471100 (exported protein 2)
- Hsp101: PF3D7_1116800 (heat shock protein 101 chaperone protein ClpB2)
- Hsp40: PF3D7_0501100 (co-chaperone j domain protein jdp)
- Hsp70-x: PF3D7_0831700 (PfHsp70-x)
- KAHRP: PF3D7_0202000 (knob-associated histidine-rich protein)
- MAHRP1: PF3D7_1370300 (membrane associated histidine-rich protein)
- MAHRP2: PF3D7_1353200 (membrane associated histidine-rich protein 2)
- MC-2TM: PF3D7_0101300 (Pfmc-2TM Maurer's cleft two transmembrane protein); PF3D7_0221500 (Pfmc-2TM Maurer's cleft two transmembrane protein, pseudogene); PF3D7_0324100 (Pfmc-2TM Maurer's cleft two transmembrane protein); PF3D7_0631400 (Pfmc-2TM Maurer's cleft two transmembrane protein); PF3D7_0701600 (Pfmc-2TM Maurer's cleft two transmembrane protein); PF3D7_0713100 (Pfmc-2TM Maurer's cleft two transmembrane protein); PF3D7_1039700 (Pfmc-2TM Maurer's cleft two transmembrane protein); PF3D7_1100800 (Pfmc-2TM Maurer's cleft two transmembrane protein); PF3D7_1101700 (Pfmc-2TM Maurer's cleft two transmembrane protein)
- PfEMP1: PfEMP1
- PfEMP3: PF3D7_0201900 (erythrocyte membrane protein 3)
- PHISTb/c: PF3D7_0532400 (lysine-rich membrane-associated PHISTb protein)
- PHISTc: PF3D7_0202100 (liver stage associated protein 2 Plasmodium exported protein (PHISTc), unknown function); PF3D7_0219700 (gametocyte exported protein 20 Plasmodium exported protein (PHISTc), unknown function); PF3D7_0219800 (Plasmodium exported protein (PHISTc), unknown function); PF3D7_0424000 (Plasmodium exported protein (PHISTc), unknown function); PF3D7_0532200 (Plasmodium exported protein (PHISTc), unknown function); PF3D7_0801000 (Plasmodium exported protein PHISTc); PF3D7_0936800 (Plasmodium exported protein (PHISTc), unknown function); PF3D7_1001700 (Plasmodium exported protein (PHISTc), unknown function); PF3D7_1001800 (Plasmodium exported protein (PHISTc), unknown function); PF3D7_1016500 (Plasmodium exported protein (PHISTc), unknown function); PF3D7_1016600 (Plasmodium exported protein (PHISTc), unknown function); PF3D7_1016700 (Plasmodium exported protein (PHISTc), unknown function); PF3D7_1016800 (Plasmodium exported protein (PHISTc), unknown function); PF3D7_1148700 (Plasmodium exported protein (PHISTc), unknown function gametocyte exported protein 12); PF3D7_1200900 (Plasmodium exported protein (PHISTc), unknown function)
- PIESP2: PF3D7_0501200 (parasite-infected erythrocyte surface protein)
- Plasmepsin V (EC 3.4.23.-): PF3D7_1323500 (PEXEL protease plasmepsin V)
- Ptex150: PF3D7_1436300 (translocon component PTEX150)
- Ptex88: PF3D7_1105600 (translocon component PTEX88)
- PTP1: PF3D7_0202200 (EMP1-trafficking protein)
- RESA: PF3D7_0102200 (ring-infected erythrocyte surface antigen)
- REX1: PF3D7_0935900 (ring-exported protein 1); PF3D7_0936000 (ring-exported protein 2)
- REX2: PF3D7_0936000 (ring-exported protein 2)
- SBP1: PF3D7_0501300 (skeleton-binding protein 1)
- Trx2: PF3D7_1345100 (thioredoxin 2)

Category: Physiology > Protein Export
